An enzyme

Reaction
  Glc3Man9GlcNAc2-[protein] + H2O = Glc2Man9GlcNAc2-[protein] + beta-D-glucopyranose

Reactions in KEGG
  H2O + G00009 <=> beta-D-Glucose + G00171 (R05979)

Substrates
  Glc3Man9GlcNAc2-[protein]; H2O

Products
  Glc2Man9GlcNAc2-[protein]; beta-D-glucopyranose

Pathways
  N-Glycan biosynthesis (map00510)
  Metabolic pathways (map01100)

Name of this enzyme: mannosyl-oligosaccharide glucosidase
EC 3.2.1.106
Class: Hydrolases > Glycosylases > Glycosidases, i.e. enzymes that hydrolyse O- and S-glycosyl compounds
Systematic name: Glc3Man9GlcNAc2-[protein] glucohydrolase (configuration-inverting)
Also called: Glc3Man9NAc2 oligosaccharide glucosidase; trimming glucosidase I; CWH41 (gene name); MOGS (gene name); mannosyl-oligosaccharide glucohydrolase

Comment
  This enzyme catalyses the first step in the processing of the N-glycan tetradecasaccharide precursor Glc3Man9GlcNAc2, which takes place in the endoplasmic reticulum, by removing the distal alpha-1,2-linked glucose residue. This and subsequent processing steps are required before complex N-glycans can be synthesized.

Orthologs
  mannosyl-oligosaccharide glucosidase (MOGS, K01228): human MOGS; budding yeast CWH41; Arabidopsis AT1G24320, GCS1

History
  EC 3.2.1.106 created 1984, modified 2018

References
  Elting JJ et al. Characterization of a glucosidase involved in an initial step in the processing of oligosaccharide chains. J Biol Chem 255:2325-31 (1980) PMID:7358674
  Grinna LS and Robbins PW. Glycoprotein biosynthesis. Rat liver microsomal glucosidases which process oligosaccharides. J Biol Chem 254:8814-8 (1979) PMID:479161
  Kilker RD Jr et al. Partial purification from Saccharomyces cerevisiae of a soluble glucosidase which removes the terminal glucose from the oligosaccharide Glc3Man9GlcNAc2. J Biol Chem 256:5299-603 (1981) PMID:7014569
  Grinna LS and Robbins PW. Substrate specificities of rat liver microsomal glucosidases which process glycoproteins. J Biol Chem 255:2255-8 (1980) PMID:7358666
  Michael JM and Kornfeld S. Partial purification and characterization of the glucosidases involved in the processing of asparagine-linked oligosaccharides. Arch Biochem Biophys 199:249-58 (1980) PMID:7356331
